EC 2.1.1.360: [histone H3]-lysine(79) N-trimethyltransferase

Class: Transferases (EC 2.-.-.-) > Transferring one-carbon groups (EC 2.1.-.-) > Methyltransferases (EC 2.1.1.-)
Reaction catalysed:
- L-lysyl(79)-[histone H3] + 3 S-adenosyl-L-methionine = N(6),N(6),N(6)-trimethyl-L-lysyl(79)-[histone H3] + 3 S-adenosyl-L-homocysteine + 3 H(+)
Rhea reactions: L-lysyl(79)-[histone H3] + 3 S-adenosyl-L-methionine = N(6),N(6),N(6)-trimethyl-L-lysyl(79)-[histone H3] + 3 S-adenosyl-L-homocysteine + 3 H(+) (RHEA:60328)
Comments:
- The enzyme successively methylates the L-lysine(79) residue of histone H3 (H3K79), ultimately generating a trimethylated form.
- These modifications influence the binding of chromatin-associated proteins.
- This is the only known methylation event of a lysine residue within the core region of a histone, as all other such modifications occur at the tail.

Swiss-Prot proteins (26 in 26 organisms):
- Artemia parthenogenetica (Brine shrimp): SETD4 (A0A140C435)
- Aspergillus fumigatus (strain ATCC MYA-4609 / CBS 101355 / FGSC A1100 / Af293) (Neosartorya fumigata): dot1 (Q4WVH4)
- Aspergillus nidulans (strain FGSC A4 / ATCC 38163 / CBS 112.46 / NRRL 194 / M139) (Emericella nidulans): dot1 (Q5BH89)
- Aspergillus oryzae (strain ATCC 42149 / RIB 40) (Yellow koji mold): dot1 (Q2U696)
- Caenorhabditis elegans: dot-1.1 (Q6AW06)
- Candida albicans (strain SC5314 / ATCC MYA-2876) (Yeast): DOT1 (Q5A309)
- Candida glabrata (strain ATCC 2001 / BCRC 20586 / JCM 3761 / NBRC 0622 / NRRL Y-65 / CBS 138) (Yeast) (Nakaseomyces glabratus): DOT1 (Q6FNM5)
- Chaetomium globosum (strain ATCC 6205 / CBS 148.51 / DSM 1962 / NBRC 6347 / NRRL 1970) (Soil fungus): DOT1 (Q2H9L1)
- Coccidioides immitis (strain RS) (Valley fever fungus): DOT1 (Q1DKD8)
- Cryptococcus deneoformans (strain B-3501A) (Cryptococcus neoformans var. neoformans serotype D): DOT1 (P0CN15)
- Cryptococcus deneoformans (strain JEC21 / ATCC MYA-565) (Cryptococcus neoformans var. neoformans serotype D): DOT1 (P0CN14)
- Debaryomyces hansenii (strain ATCC 36239 / CBS 767 / BCRC 21394 / JCM 1990 / NBRC 0083 / IGC 2968) (Yeast) (Torulaspora hansenii): DOT1 (Q6BTC8)
- Dictyostelium discoideum (Social amoeba): dotA (Q55AX2)
- Drosophila melanogaster (Fruit fly): gpp (Q8INR6)
- Eremothecium gossypii (strain ATCC 10895 / CBS 109.51 / FGSC 9923 / NRRL Y-1056) (Yeast) (Ashbya gossypii): DOT1 (Q756E1)
- Gibberella zeae (strain ATCC MYA-4620 / CBS 123657 / FGSC 9075 / NRRL 31084 / PH-1) (Wheat head blight fungus) (Fusarium graminearum): DOT1 (Q4IJP1)
- Homo sapiens (Human): DOT1L (Q8TEK3)
- Kluyveromyces lactis (strain ATCC 8585 / CBS 2359 / DSM 70799 / NBRC 1267 / NRRL Y-1140 / WM37) (Yeast) (Candida sphaerica): DOT1 (Q6CWV1)
- Mus musculus (Mouse): Dot1l (Q6XZL8)
- Mycobacterium tuberculosis (strain ATCC 25618 / H37Rv): Rv2067c (P9WLL9)
- Mycosarcoma maydis (Corn smut fungus) (Ustilago maydis): DOT1 (Q4P2W8)
- Neurospora crassa (strain ATCC 24698 / 74-OR23-1A / CBS 708.71 / DSM 1257 / FGSC 987): dot-1 (Q7SB74)
- Saccharomyces cerevisiae (strain ATCC 204508 / S288c) (Baker's yeast): DOT1 (Q04089)
- Trypanosoma brucei brucei (strain 927/4 GUTat10.1): DOT1B (Q4GZF2)
- Trypanosoma cruzi (strain CL Brener): DOT1B (Q4D9P2)
- Yarrowia lipolytica (strain CLIB 122 / E 150) (Yeast) (Candida lipolytica): DOT1 (Q6C4Y5)
